Cellulose (part 3 of 17)
Mus musculus, Comparative Toxicogenomics Database, MeSH D002482

- [perfluorooctane sulfonic acid co-treated with Cellulose] results in increased expression of CAPN6 mRNA (PMID 36331819)
- [perfluorooctane sulfonic acid co-treated with Cellulose] results in decreased expression of CAPN8 mRNA (PMID 36331819)
- [perfluorooctane sulfonic acid co-treated with Cellulose] results in increased expression of CAPNS1 mRNA (PMID 36331819)
- [perfluorooctane sulfonic acid co-treated with Cellulose] results in decreased expression of CAPRIN1 mRNA (PMID 36331819)
- [perfluorooctane sulfonic acid co-treated with Cellulose] results in decreased expression of CAR1 mRNA (PMID 36331819)
- [perfluorooctane sulfonic acid co-treated with Cellulose] results in decreased expression of CAR14 mRNA (PMID 36331819)
- [perfluorooctane sulfonic acid co-treated with Cellulose] results in increased expression of CAR2 mRNA (PMID 36331819)
- [perfluorooctane sulfonic acid co-treated with Cellulose] results in decreased expression of CARD6 mRNA (PMID 36331819)
- [perfluorooctane sulfonic acid co-treated with Cellulose] results in decreased expression of CARMIL1 mRNA (PMID 36331819)
- [perfluorooctane sulfonic acid co-treated with Cellulose] results in increased expression of CARS1 mRNA (PMID 36331819)
- [perfluorooctane sulfonic acid co-treated with Cellulose] results in decreased expression of CARS2 mRNA (PMID 36331819)
- [perfluorooctane sulfonic acid co-treated with Cellulose] results in increased expression of CASC4 mRNA (PMID 36331819)
- [perfluorooctane sulfonic acid co-treated with Cellulose] results in decreased expression of CASD1 mRNA (PMID 36331819)
- [perfluorooctane sulfonic acid co-treated with Cellulose] results in increased expression of CASP4 mRNA (PMID 36331819)
- [perfluorooctane sulfonic acid co-treated with Cellulose] results in increased expression of CASP6 mRNA (PMID 36331819)
- [perfluorooctane sulfonic acid co-treated with Cellulose] results in increased expression of CASP7 mRNA (PMID 36331819)
- [perfluorooctane sulfonic acid co-treated with Cellulose] results in decreased expression of CASP8 mRNA (PMID 36331819)
- [perfluorooctane sulfonic acid co-treated with Cellulose] results in increased expression of CAST mRNA (PMID 36331819)
- [perfluorooctane sulfonic acid co-treated with Cellulose] results in increased expression of CAV1 mRNA (PMID 36331819)
- [perfluorooctane sulfonic acid co-treated with Cellulose] results in increased expression of CBLC mRNA (PMID 36331819)
- [perfluorooctane sulfonic acid co-treated with Cellulose] results in increased expression of CBR1 mRNA (PMID 36331819)
- [perfluorooctane sulfonic acid co-treated with Cellulose] results in increased expression of CBR3 mRNA (PMID 36331819)
- [perfluorooctane sulfonic acid co-treated with Cellulose] results in increased expression of CBR4 mRNA (PMID 36331819)
- [perfluorooctane sulfonic acid co-treated with Cellulose] results in decreased expression of CBS mRNA (PMID 36331819)
- [perfluorooctane sulfonic acid co-treated with Cellulose] results in decreased expression of CBX2 mRNA (PMID 36331819)
- [perfluorooctane sulfonic acid co-treated with Cellulose] results in decreased expression of CBX4 mRNA (PMID 36331819)
- [perfluorooctane sulfonic acid co-treated with Cellulose] results in decreased expression of CBX5 mRNA (PMID 36331819)
- [perfluorooctane sulfonic acid co-treated with Cellulose] results in decreased expression of CBX8 mRNA (PMID 36331819)
- [perfluorooctane sulfonic acid co-treated with Cellulose] results in increased expression of CCDC107 mRNA (PMID 36331819)
- [perfluorooctane sulfonic acid co-treated with Cellulose] results in increased expression of CCDC115 mRNA (PMID 36331819)
- [perfluorooctane sulfonic acid co-treated with Cellulose] results in decreased expression of CCDC117 mRNA (PMID 36331819)
- [perfluorooctane sulfonic acid co-treated with Cellulose] results in increased expression of CCDC120 mRNA (PMID 36331819)
- [perfluorooctane sulfonic acid co-treated with Cellulose] results in increased expression of CCDC122 mRNA (PMID 36331819)
- [perfluorooctane sulfonic acid co-treated with Cellulose] results in decreased expression of CCDC138 mRNA (PMID 36331819)
- [perfluorooctane sulfonic acid co-treated with Cellulose] results in decreased expression of CCDC151 mRNA (PMID 36331819)
- [perfluorooctane sulfonic acid co-treated with Cellulose] results in decreased expression of CCDC157 mRNA (PMID 36331819)
- [perfluorooctane sulfonic acid co-treated with Cellulose] results in decreased expression of CCDC162 mRNA (PMID 36331819)
- [perfluorooctane sulfonic acid co-treated with Cellulose] results in decreased expression of CCDC167 mRNA (PMID 36331819)
- [perfluorooctane sulfonic acid co-treated with Cellulose] results in decreased expression of CCDC186 mRNA (PMID 36331819)
- [perfluorooctane sulfonic acid co-treated with Cellulose] results in decreased expression of CCDC25 mRNA (PMID 36331819)
- [perfluorooctane sulfonic acid co-treated with Cellulose] results in increased expression of CCDC28A mRNA (PMID 36331819)
- [perfluorooctane sulfonic acid co-treated with Cellulose] results in increased expression of CCDC34 mRNA (PMID 36331819)
- [perfluorooctane sulfonic acid co-treated with Cellulose] results in increased expression of CCDC80 mRNA (PMID 36331819)
- [perfluorooctane sulfonic acid co-treated with Cellulose] results in decreased expression of CCDC82 mRNA (PMID 36331819)
- [perfluorooctane sulfonic acid co-treated with Cellulose] results in increased expression of CCDC86 mRNA (PMID 36331819)
- [perfluorooctane sulfonic acid co-treated with Cellulose] results in decreased expression of CCDC97 mRNA (PMID 36331819)
- [perfluorooctane sulfonic acid co-treated with Cellulose] results in increased expression of CCHCR1 mRNA (PMID 36331819)
- [perfluorooctane sulfonic acid co-treated with Cellulose] results in decreased expression of CCL25 mRNA (PMID 36331819)
- [perfluorooctane sulfonic acid co-treated with Cellulose] results in increased expression of CCL6 mRNA (PMID 36331819)
- [perfluorooctane sulfonic acid co-treated with Cellulose] results in increased expression of CCL9 mRNA (PMID 36331819)
- [perfluorooctane sulfonic acid co-treated with Cellulose] results in increased expression of CCNA2 mRNA (PMID 36331819)
- [perfluorooctane sulfonic acid co-treated with Cellulose] results in increased expression of CCNB2 mRNA (PMID 36331819)
- [perfluorooctane sulfonic acid co-treated with Cellulose] results in decreased expression of CCNE2 mRNA (PMID 36331819)
- [perfluorooctane sulfonic acid co-treated with Cellulose] results in decreased expression of CCNF mRNA (PMID 36331819)
- [perfluorooctane sulfonic acid co-treated with Cellulose] results in increased expression of CCNG1 mRNA (PMID 36331819)
- [perfluorooctane sulfonic acid co-treated with Cellulose] results in decreased expression of CCNG2 mRNA (PMID 36331819)
- [perfluorooctane sulfonic acid co-treated with Cellulose] results in decreased expression of CCNI mRNA (PMID 36331819)
- [perfluorooctane sulfonic acid co-treated with Cellulose] results in decreased expression of CCNL1 mRNA (PMID 36331819)
- [perfluorooctane sulfonic acid co-treated with Cellulose] results in decreased expression of CCNT1 mRNA (PMID 36331819)
- [perfluorooctane sulfonic acid co-treated with Cellulose] results in decreased expression of CCNY mRNA (PMID 36331819)
- [perfluorooctane sulfonic acid co-treated with Cellulose] results in increased expression of CCR1 mRNA (PMID 36331819)
- [perfluorooctane sulfonic acid co-treated with Cellulose] results in increased expression of CCT2 mRNA (PMID 36331819)
- [perfluorooctane sulfonic acid co-treated with Cellulose] results in increased expression of CCT3 mRNA (PMID 36331819)
- [perfluorooctane sulfonic acid co-treated with Cellulose] results in increased expression of CCT6A mRNA (PMID 36331819)
- [perfluorooctane sulfonic acid co-treated with Cellulose] results in increased expression of CCT7 mRNA (PMID 36331819)
- [perfluorooctane sulfonic acid co-treated with Cellulose] results in increased expression of CD14 mRNA (PMID 36331819)
- [perfluorooctane sulfonic acid co-treated with Cellulose] results in decreased expression of CD164 mRNA (PMID 36331819)
- [perfluorooctane sulfonic acid co-treated with Cellulose] results in increased expression of CD1D1 mRNA (PMID 36331819)
- [perfluorooctane sulfonic acid co-treated with Cellulose] results in increased expression of CD276 mRNA (PMID 36331819)
- [perfluorooctane sulfonic acid co-treated with Cellulose] results in increased expression of CD300C2 mRNA (PMID 36331819)
- [perfluorooctane sulfonic acid co-treated with Cellulose] results in increased expression of CD300LD mRNA (PMID 36331819)
- [perfluorooctane sulfonic acid co-treated with Cellulose] results in decreased expression of CD302 mRNA (PMID 36331819)
- [perfluorooctane sulfonic acid co-treated with Cellulose] results in increased expression of CD36 mRNA (PMID 36331819)
- [perfluorooctane sulfonic acid co-treated with Cellulose] results in decreased expression of CD4 mRNA (PMID 36331819)
- [perfluorooctane sulfonic acid co-treated with Cellulose] results in increased expression of CD52 mRNA (PMID 36331819)
- [perfluorooctane sulfonic acid co-treated with Cellulose] results in increased expression of CD53 mRNA (PMID 36331819)
- [perfluorooctane sulfonic acid co-treated with Cellulose] results in increased expression of CD63 mRNA (PMID 36331819)
- [perfluorooctane sulfonic acid co-treated with Cellulose] results in increased expression of CD68 mRNA (PMID 36331819)
- [perfluorooctane sulfonic acid co-treated with Cellulose] results in increased expression of CD74 mRNA (PMID 36331819)
- [perfluorooctane sulfonic acid co-treated with Cellulose] results in increased expression of CD83 mRNA (PMID 36331819)
- [perfluorooctane sulfonic acid co-treated with Cellulose] results in increased expression of CD9 mRNA (PMID 36331819)
- [perfluorooctane sulfonic acid co-treated with Cellulose] results in increased expression of CDA mRNA (PMID 36331819)
- [perfluorooctane sulfonic acid co-treated with Cellulose] results in decreased expression of CDADC1 mRNA (PMID 36331819)
- [perfluorooctane sulfonic acid co-treated with Cellulose] results in decreased expression of CDC14B mRNA (PMID 36331819)
- [perfluorooctane sulfonic acid co-treated with Cellulose] results in increased expression of CDC20 mRNA (PMID 36331819)
- [perfluorooctane sulfonic acid co-treated with Cellulose] results in decreased expression of CDC26 mRNA (PMID 36331819)
- [perfluorooctane sulfonic acid co-treated with Cellulose] results in increased expression of CDC34 mRNA (PMID 36331819)
- [perfluorooctane sulfonic acid co-treated with Cellulose] results in decreased expression of CDC37L1 mRNA (PMID 36331819)
- [perfluorooctane sulfonic acid co-treated with Cellulose] results in decreased expression of CDC42BPB mRNA (PMID 36331819)
- [perfluorooctane sulfonic acid co-treated with Cellulose] results in increased expression of CDC42SE1 mRNA (PMID 36331819)
- [perfluorooctane sulfonic acid co-treated with Cellulose] results in increased expression of CDC42SE2 mRNA (PMID 36331819)
- [perfluorooctane sulfonic acid co-treated with Cellulose] results in decreased expression of CDC5L mRNA (PMID 36331819)
- [perfluorooctane sulfonic acid co-treated with Cellulose] results in increased expression of CDCA2 mRNA (PMID 36331819)
- [perfluorooctane sulfonic acid co-treated with Cellulose] results in increased expression of CDCA3 mRNA (PMID 36331819)
- [perfluorooctane sulfonic acid co-treated with Cellulose] results in increased expression of CDCA8 mRNA (PMID 36331819)
- [perfluorooctane sulfonic acid co-treated with Cellulose] results in increased expression of CDH15 mRNA (PMID 36331819)
- [perfluorooctane sulfonic acid co-treated with Cellulose] results in increased expression of CDH5 mRNA (PMID 36331819)
- [perfluorooctane sulfonic acid co-treated with Cellulose] results in increased expression of CDHR5 mRNA (PMID 36331819)
- [perfluorooctane sulfonic acid co-treated with Cellulose] results in decreased expression of CDIP1 mRNA (PMID 36331819)
- [perfluorooctane sulfonic acid co-treated with Cellulose] results in increased expression of CDK1 mRNA (PMID 36331819)
- [perfluorooctane sulfonic acid co-treated with Cellulose] results in increased expression of CDK11B mRNA (PMID 36331819)
- [perfluorooctane sulfonic acid co-treated with Cellulose] results in increased expression of CDK18 mRNA (PMID 36331819)
- [perfluorooctane sulfonic acid co-treated with Cellulose] results in increased expression of CDK2AP2 mRNA (PMID 36331819)
- [perfluorooctane sulfonic acid co-treated with Cellulose] results in increased expression of CDK4 mRNA (PMID 36331819)
- [perfluorooctane sulfonic acid co-treated with Cellulose] results in increased expression of CDKL3 mRNA (PMID 36331819)
- [perfluorooctane sulfonic acid co-treated with Cellulose] results in increased expression of CDKN1C mRNA (PMID 36331819)
- [perfluorooctane sulfonic acid co-treated with Cellulose] results in decreased expression of CDKN2AIP mRNA (PMID 36331819)
- [perfluorooctane sulfonic acid co-treated with Cellulose] results in increased expression of CDKN2C mRNA (PMID 36331819)
- [perfluorooctane sulfonic acid co-treated with Cellulose] results in increased expression of CDKN3 mRNA (PMID 36331819)
- [perfluorooctane sulfonic acid co-treated with Cellulose] results in decreased expression of CDO1 mRNA (PMID 36331819)
- [perfluorooctane sulfonic acid co-treated with Cellulose] results in increased expression of CDPF1 mRNA (PMID 36331819)
- [perfluorooctane sulfonic acid co-treated with Cellulose] results in increased expression of CDS2 mRNA (PMID 36331819)
- [perfluorooctane sulfonic acid co-treated with Cellulose] results in decreased expression of CEACAM1 mRNA (PMID 36331819)
- [perfluorooctane sulfonic acid co-treated with Cellulose] results in decreased expression of CEBPA mRNA (PMID 36331819)
- [perfluorooctane sulfonic acid co-treated with Cellulose] results in increased expression of CEBPE mRNA (PMID 36331819)
- [perfluorooctane sulfonic acid co-treated with Cellulose] results in decreased expression of CECR2 mRNA (PMID 36331819)
- [perfluorooctane sulfonic acid co-treated with Cellulose] results in decreased expression of CELA1 mRNA (PMID 36331819)
- [perfluorooctane sulfonic acid co-treated with Cellulose] results in increased expression of CELA3B mRNA (PMID 36331819)
- [perfluorooctane sulfonic acid co-treated with Cellulose] results in decreased expression of CELF1 mRNA (PMID 36331819)
- [perfluorooctane sulfonic acid co-treated with Cellulose] results in decreased expression of CELSR1 mRNA (PMID 36331819)
- [perfluorooctane sulfonic acid co-treated with Cellulose] results in increased expression of CENPF mRNA (PMID 36331819)
- [perfluorooctane sulfonic acid co-treated with Cellulose] results in increased expression of CENPT mRNA (PMID 36331819)
- [perfluorooctane sulfonic acid co-treated with Cellulose] results in increased expression of CENPX mRNA (PMID 36331819)
- [perfluorooctane sulfonic acid co-treated with Cellulose] results in increased expression of CEP192 mRNA (PMID 36331819)
- [perfluorooctane sulfonic acid co-treated with Cellulose] results in increased expression of CEP70 mRNA (PMID 36331819)
- [perfluorooctane sulfonic acid co-treated with Cellulose] results in increased expression of CEP83 mRNA (PMID 36331819)
- [perfluorooctane sulfonic acid co-treated with Cellulose] results in decreased expression of CEP85L mRNA (PMID 36331819)
- [perfluorooctane sulfonic acid co-treated with Cellulose] results in increased expression of CEPT1 mRNA (PMID 36331819)
- [perfluorooctane sulfonic acid co-treated with Cellulose] results in increased expression of CERS2 mRNA (PMID 36331819)
- [perfluorooctane sulfonic acid co-treated with Cellulose] results in increased expression of CERS6 mRNA (PMID 36331819)
- [perfluorooctane sulfonic acid co-treated with Cellulose] results in increased expression of CES1D mRNA (PMID 36331819)
- [perfluorooctane sulfonic acid co-treated with Cellulose] results in increased expression of CES1E mRNA (PMID 36331819)
- [perfluorooctane sulfonic acid co-treated with Cellulose] results in increased expression of CES1G mRNA (PMID 36331819)
- [perfluorooctane sulfonic acid co-treated with Cellulose] results in increased expression of CES2A mRNA (PMID 36331819)
- [perfluorooctane sulfonic acid co-treated with Cellulose] results in increased expression of CES2C mRNA (PMID 36331819)
- [perfluorooctane sulfonic acid co-treated with Cellulose] results in increased expression of CES2G mRNA (PMID 36331819)
- [perfluorooctane sulfonic acid co-treated with Cellulose] results in decreased expression of CES3B mRNA (PMID 36331819)
- [perfluorooctane sulfonic acid co-treated with Cellulose] results in decreased expression of CES4A mRNA (PMID 36331819)
- [perfluorooctane sulfonic acid co-treated with Cellulose] results in increased expression of CFAP126 mRNA (PMID 36331819)
- [perfluorooctane sulfonic acid co-treated with Cellulose] results in decreased expression of CFAP97 mRNA (PMID 36331819)
- [perfluorooctane sulfonic acid co-treated with Cellulose] results in decreased expression of CFB mRNA (PMID 36331819)
- [perfluorooctane sulfonic acid co-treated with Cellulose] results in decreased expression of CFH mRNA (PMID 36331819)
- [perfluorooctane sulfonic acid co-treated with Cellulose] results in decreased expression of CFHR2 mRNA (PMID 36331819)
- [perfluorooctane sulfonic acid co-treated with Cellulose] results in decreased expression of CFHR4 mRNA (PMID 36331819)
- [perfluorooctane sulfonic acid co-treated with Cellulose] results in decreased expression of CFI mRNA (PMID 36331819)
- [perfluorooctane sulfonic acid co-treated with Cellulose] results in increased expression of CFL1 mRNA (PMID 36331819)
- [perfluorooctane sulfonic acid co-treated with Cellulose] results in decreased expression of CFLAR mRNA (PMID 36331819)
- [perfluorooctane sulfonic acid co-treated with Cellulose] results in increased expression of CFP mRNA (PMID 36331819)
- [perfluorooctane sulfonic acid co-treated with Cellulose] results in increased expression of CGAS mRNA (PMID 36331819)
- [perfluorooctane sulfonic acid co-treated with Cellulose] results in decreased expression of CGGBP1 mRNA (PMID 36331819)
- [perfluorooctane sulfonic acid co-treated with Cellulose] results in decreased expression of CGN mRNA (PMID 36331819)
- [perfluorooctane sulfonic acid co-treated with Cellulose] results in decreased expression of CGNL1 mRNA (PMID 36331819)
- [perfluorooctane sulfonic acid co-treated with Cellulose] results in increased expression of CHADL mRNA (PMID 36331819)
- [perfluorooctane sulfonic acid co-treated with Cellulose] results in decreased expression of CHAER1 mRNA (PMID 36331819)
- [perfluorooctane sulfonic acid co-treated with Cellulose] results in increased expression of CHCHD10 mRNA (PMID 36331819)
- [perfluorooctane sulfonic acid co-treated with Cellulose] results in increased expression of CHCHD5 mRNA (PMID 36331819)
- [perfluorooctane sulfonic acid co-treated with Cellulose] results in increased expression of CHCHD6 mRNA (PMID 36331819)
- [perfluorooctane sulfonic acid co-treated with Cellulose] results in increased expression of CHD1L mRNA (PMID 36331819)
- [perfluorooctane sulfonic acid co-treated with Cellulose] results in decreased expression of CHFR mRNA (PMID 36331819)
- [perfluorooctane sulfonic acid co-treated with Cellulose] results in increased expression of CHI3L1 mRNA (PMID 36331819)
- [perfluorooctane sulfonic acid co-treated with Cellulose] results in decreased expression of CHIC1 mRNA (PMID 36331819)
- [perfluorooctane sulfonic acid co-treated with Cellulose] results in increased expression of CHID1 mRNA (PMID 36331819)
- [perfluorooctane sulfonic acid co-treated with Cellulose] results in decreased expression of CHKA mRNA (PMID 36331819)
- [perfluorooctane sulfonic acid co-treated with Cellulose] results in increased expression of CHMP2B mRNA (PMID 36331819)
- [perfluorooctane sulfonic acid co-treated with Cellulose] results in increased expression of CHMP3 mRNA (PMID 36331819)
- [perfluorooctane sulfonic acid co-treated with Cellulose] results in decreased expression of CHMP7 mRNA (PMID 36331819)
- [perfluorooctane sulfonic acid co-treated with Cellulose] results in decreased expression of CHP1 mRNA (PMID 36331819)
- [perfluorooctane sulfonic acid co-treated with Cellulose] results in decreased expression of CHRNA1OS mRNA (PMID 36331819)
- [perfluorooctane sulfonic acid co-treated with Cellulose] results in decreased expression of CHRNA2 mRNA (PMID 36331819)
- [perfluorooctane sulfonic acid co-treated with Cellulose] results in decreased expression of CHSY3 mRNA (PMID 36331819)
- [perfluorooctane sulfonic acid co-treated with Cellulose] results in increased expression of CHTF18 mRNA (PMID 36331819)
- [perfluorooctane sulfonic acid co-treated with Cellulose] results in decreased expression of CHTF8 mRNA (PMID 36331819)
- [perfluorooctane sulfonic acid co-treated with Cellulose] results in increased expression of CIAPIN1 mRNA (PMID 36331819)
- [perfluorooctane sulfonic acid co-treated with Cellulose] results in increased expression of CIB3 mRNA (PMID 36331819)
- [perfluorooctane sulfonic acid co-treated with Cellulose] results in decreased expression of CIC mRNA (PMID 36331819)
- [perfluorooctane sulfonic acid co-treated with Cellulose] results in decreased expression of CIDEB mRNA (PMID 36331819)
- [perfluorooctane sulfonic acid co-treated with Cellulose] results in increased expression of CIRBP mRNA (PMID 36331819)
- [perfluorooctane sulfonic acid co-treated with Cellulose] results in decreased expression of CISD2 mRNA (PMID 36331819)
- [perfluorooctane sulfonic acid co-treated with Cellulose] results in increased expression of CISD3 mRNA (PMID 36331819)
- [perfluorooctane sulfonic acid co-treated with Cellulose] results in decreased expression of CISH mRNA (PMID 36331819)
- [perfluorooctane sulfonic acid co-treated with Cellulose] results in increased expression of CKAP2 mRNA (PMID 36331819)
- [perfluorooctane sulfonic acid co-treated with Cellulose] results in increased expression of CKAP2L mRNA (PMID 36331819)
- [perfluorooctane sulfonic acid co-treated with Cellulose] results in increased expression of CKAP4 mRNA (PMID 36331819)
- [perfluorooctane sulfonic acid co-treated with Cellulose] results in increased expression of CLCF1 mRNA (PMID 36331819)
- [perfluorooctane sulfonic acid co-treated with Cellulose] results in decreased expression of CLCN4 mRNA (PMID 36331819)
- [perfluorooctane sulfonic acid co-treated with Cellulose] results in decreased expression of CLDN12 mRNA (PMID 36331819)
- [perfluorooctane sulfonic acid co-treated with Cellulose] results in decreased expression of CLDN2 mRNA (PMID 36331819)
- [perfluorooctane sulfonic acid co-treated with Cellulose] results in decreased expression of CLDND1 mRNA (PMID 36331819)
- [perfluorooctane sulfonic acid co-treated with Cellulose] results in increased expression of CLEC12A mRNA (PMID 36331819)
- [perfluorooctane sulfonic acid co-treated with Cellulose] results in increased expression of CLEC1B mRNA (PMID 36331819)
- [perfluorooctane sulfonic acid co-treated with Cellulose] results in increased expression of CLEC4A1 mRNA (PMID 36331819)
- [perfluorooctane sulfonic acid co-treated with Cellulose] results in increased expression of CLEC4A2 mRNA (PMID 36331819)
- [perfluorooctane sulfonic acid co-treated with Cellulose] results in increased expression of CLEC4E mRNA (PMID 36331819)
- [perfluorooctane sulfonic acid co-treated with Cellulose] results in increased expression of CLEC4N mRNA (PMID 36331819)
- [perfluorooctane sulfonic acid co-treated with Cellulose] results in increased expression of CLEC7A mRNA (PMID 36331819)
- [perfluorooctane sulfonic acid co-treated with Cellulose] results in increased expression of CLIC1 mRNA (PMID 36331819)
- [perfluorooctane sulfonic acid co-treated with Cellulose] results in decreased expression of CLIC4 mRNA (PMID 36331819)
- [perfluorooctane sulfonic acid co-treated with Cellulose] results in decreased expression of CLINT1 mRNA (PMID 36331819)
- [perfluorooctane sulfonic acid co-treated with Cellulose] results in decreased expression of CLK3 mRNA (PMID 36331819)
- [perfluorooctane sulfonic acid co-treated with Cellulose] results in decreased expression of CLMN mRNA (PMID 36331819)
- [perfluorooctane sulfonic acid co-treated with Cellulose] results in increased expression of CLN6 mRNA (PMID 36331819)
- [perfluorooctane sulfonic acid co-treated with Cellulose] results in decreased expression of CLN8 mRNA (PMID 36331819)
- [perfluorooctane sulfonic acid co-treated with Cellulose] results in decreased expression of CLOCK mRNA (PMID 36331819)
- [perfluorooctane sulfonic acid co-treated with Cellulose] results in decreased expression of CLP1 mRNA (PMID 36331819)
- [perfluorooctane sulfonic acid co-treated with Cellulose] results in increased expression of CLPB mRNA (PMID 36331819)
- [perfluorooctane sulfonic acid co-treated with Cellulose] results in increased expression of CLPP mRNA (PMID 36331819)
- [perfluorooctane sulfonic acid co-treated with Cellulose] results in decreased expression of CLPX mRNA (PMID 36331819)
- [perfluorooctane sulfonic acid co-treated with Cellulose] results in increased expression of CLTB mRNA (PMID 36331819)
- [perfluorooctane sulfonic acid co-treated with Cellulose] results in decreased expression of CLUH mRNA (PMID 36331819)
- [perfluorooctane sulfonic acid co-treated with Cellulose] results in increased expression of CLYBL mRNA (PMID 36331819)
- [perfluorooctane sulfonic acid co-treated with Cellulose] results in decreased expression of CMAH mRNA (PMID 36331819)
- [perfluorooctane sulfonic acid co-treated with Cellulose] results in increased expression of CMBL mRNA (PMID 36331819)
- [perfluorooctane sulfonic acid co-treated with Cellulose] results in decreased expression of CMPK2 mRNA (PMID 36331819)
- [perfluorooctane sulfonic acid co-treated with Cellulose] results in increased expression of CMSS1 mRNA (PMID 36331819)
- [perfluorooctane sulfonic acid co-treated with Cellulose] results in increased expression of CMTM3 mRNA (PMID 36331819)
- [perfluorooctane sulfonic acid co-treated with Cellulose] results in decreased expression of CMTM6 mRNA (PMID 36331819)
- [perfluorooctane sulfonic acid co-treated with Cellulose] results in increased expression of CMTM7 mRNA (PMID 36331819)
- [perfluorooctane sulfonic acid co-treated with Cellulose] results in decreased expression of CNNM4 mRNA (PMID 36331819)
- [perfluorooctane sulfonic acid co-treated with Cellulose] results in decreased expression of CNOT1 mRNA (PMID 36331819)
- [perfluorooctane sulfonic acid co-treated with Cellulose] results in decreased expression of CNOT8 mRNA (PMID 36331819)
- [perfluorooctane sulfonic acid co-treated with Cellulose] results in decreased expression of CNOT9 mRNA (PMID 36331819)
- [perfluorooctane sulfonic acid co-treated with Cellulose] results in decreased expression of CNPPD1 mRNA (PMID 36331819)
- [perfluorooctane sulfonic acid co-treated with Cellulose] results in decreased expression of CNTNAP1 mRNA (PMID 36331819)
- [perfluorooctane sulfonic acid co-treated with Cellulose] results in decreased expression of CNTRL mRNA (PMID 36331819)
- [perfluorooctane sulfonic acid co-treated with Cellulose] results in increased expression of COA6 mRNA (PMID 36331819)
- [perfluorooctane sulfonic acid co-treated with Cellulose] results in increased expression of COASY mRNA (PMID 36331819)
- [perfluorooctane sulfonic acid co-treated with Cellulose] results in increased expression of COBL mRNA (PMID 36331819)
- [perfluorooctane sulfonic acid co-treated with Cellulose] results in decreased expression of COG7 mRNA (PMID 36331819)
- [perfluorooctane sulfonic acid co-treated with Cellulose] results in increased expression of COL14A1 mRNA (PMID 36331819)
- [perfluorooctane sulfonic acid co-treated with Cellulose] results in decreased expression of COL15A1 mRNA (PMID 36331819)
- [perfluorooctane sulfonic acid co-treated with Cellulose] results in decreased expression of COL18A1 mRNA (PMID 36331819)
- [perfluorooctane sulfonic acid co-treated with Cellulose] results in increased expression of COL1A1 mRNA (PMID 36331819)
- [perfluorooctane sulfonic acid co-treated with Cellulose] results in increased expression of COL1A2 mRNA (PMID 36331819)
- [perfluorooctane sulfonic acid co-treated with Cellulose] results in increased expression of COL3A1 mRNA (PMID 36331819)
- [perfluorooctane sulfonic acid co-treated with Cellulose] results in increased expression of COL4A1 mRNA (PMID 36331819)
- [perfluorooctane sulfonic acid co-treated with Cellulose] results in increased expression of COL4A2 mRNA (PMID 36331819)
- [perfluorooctane sulfonic acid co-treated with Cellulose] results in increased expression of COL5A1 mRNA (PMID 36331819)
